Relations of Homo sapiens LANCL1 in Comparative Toxicogenomics Database, through Pathway Commons
Pathway Commons computed the links between genes from records about chemicals. Many just mean that two genes share a chemical or a treatment in the cited papers.

LANCL1 has its expression controlled by FGF2 [PMID 37664457].
LANCL1 has its state changed by AQP7 [PMID 11972053, 32406909]; AQP9 [PMID 11972053, 19341753, 32406909]; AS3MT [PMID 28537708, 32406909]; CTSL [PMID 23968587, 32406909]; GSTO1 [PMID 16930657, 32406909]; OGA; PNP [PMID 12928150, 19248796, 32406909]; SLCO1B1 [PMID 16479312, 32406909].
LANCL1 is affected by 4,4'-sulfonyldiphenol [PMID 34186270]; Bisphenol B [PMID 34186270]; CGP 52608 [PMID 28238834]; Mercury [PMID 16823088]; N(alpha)-methyl-L-tryptophan [PMID 31054353]; aflatoxin B1 [PMID 27153756]; all-trans-retinoic acid [PMID 33167477]; aristolochic acid A [PMID 33212167]; arsenite(3-) [PMID 32406909]; bisphenol A [PMID 27156127, 30903817, 34186270]; butanal [PMID 26079696]; cadmium atom [PMID 35301059]; cadmium dichloride [PMID 24527689]; cobalt dichloride [PMID 19376846]; copper(II) sulfate [PMID 19549813]; cyclosporin A [PMID 20106945, 25562108]; enzyme inhibitor [PMID 23301498]; ivermectin [PMID 32959892]; silicon dioxide [PMID 25895662]; sunitinib [PMID 31533062]; taurine [PMID 16579726]; valproic acid [PMID 17292431, 25979313, 29154799].
LANCL1 is in a complex with ESR1; G3BP1; RORA.